ExuR regulon
Bacillus pumilus SAFR-032, RegPrecise 3

Biological process: Glucuronate utilization; Galacturonate utilization
Effector: Glucuronate; Galacturonate
Regulator family: LacI
Regulator locus tag: BPUM_2986
Regulog: ExuR - Bacillales
Regulator type: Transcription factor
Regulation mode: repressor
Size: 4 genes in 1 operons
Method: comparative genomics reconstruction; positions are relative to the first gene's start codon

Regulated operons:
Operon uxaC-exuR-uxaB-uxaA
  Site: TTGTTAACGTGAACAA at -52 (score 6.2)
  uxaC (BPUM_2987): Uronate isomerase (EC 5.3.1.12)
  exuR (BPUM_2986): Transcriptional regulator of hexuronate utilization, LacI family
  uxaB (BPUM_2985): Altronate oxidoreductase (EC 1.1.1.58)
  uxaA (BPUM_2984): Altronate hydrolase (EC 4.2.1.7)
